Participants:
- (S)-malate [(S)-malate(2−)] (outside): CHEBI:15589; formula C4H4O5, charge -2; SMILES O=C([O-])C[C@H](O)C(=O)[O-]
- phosphate [hydrogenphosphate] (inside): CHEBI:43474; formula HO4P, charge -2; SMILES O=P([O-])([O-])O
- H(+) [hydron] (inside): CHEBI:15378; formula H, charge 1; SMILES [H+]
- (S)-malate [(S)-malate(2−)] (inside): CHEBI:15589; formula C4H4O5, charge -2; SMILES O=C([O-])C[C@H](O)C(=O)[O-]
- phosphate [hydrogenphosphate] (outside): CHEBI:43474; formula HO4P, charge -2; SMILES O=P([O-])([O-])O
- H(+) [hydron] (outside): CHEBI:15378; formula H, charge 1; SMILES [H+]
Reaction SMILES (left to right): O=C([O-])C[C@H](O)C(=O)[O-].O=P([O-])([O-])O.[H+]>>O=C([O-])C[C@H](O)C(=O)[O-].O=P([O-])([O-])O.[H+]
Status: approved, transport across a membrane, chemically balanced.

Enzymes curated in Swiss-Prot (9 proteins, 9 organisms):
- Homo sapiens (Human): UCP2, Dicarboxylate carrier SLC25A8 (P55851; experimental; PMID:24395786)
- Bos taurus (Bovine): UCP2, Dicarboxylate carrier UCP2 (Q3SZI5; by similarity)
- Canis lupus familiaris (Dog) (Canis familiaris): UCP2, Dicarboxylate carrier UCP2 (Q9N2J1; by similarity)
- Cyprinus carpio (Common carp): ucp2, Dicarboxylate carrier UCP2 (Q9W725; by similarity)
- Danio rerio (Zebrafish) (Brachydanio rerio): ucp2, Dicarboxylate carrier UCP2 (Q9W720; by similarity)
- Mus musculus (Mouse): Ucp2, Dicarboxylate carrier UCP2 (P70406; by similarity)
- Pongo abelii (Sumatran orangutan) (Pongo pygmaeus abelii): UCP2, Dicarboxylate carrier UCP2 (Q5R5A8; by similarity)
- Rattus norvegicus (Rat): Ucp2, Dicarboxylate carrier UCP2 (P56500; by similarity)
- Sus scrofa (Pig): UCP2, Dicarboxylate carrier UCP2 (O97562; by similarity)

Literature: PMID:24395786

These participants make up RHEA:73299: (S)-malate(out) + phosphate(in) + H(+)(in) = (S)-malate(in) + phosphate(out) + H(+)(out)
